Reaction: H+ + NADPH + Prostaglandin H2 <-> NADP+ + Prostaglandin F2alpha (SABIO-RK)
MetaNetX Reaction: MNXR124297
Rhea Reaction: 45314

Bos taurus: prostaglandin-F synthase (EC 1.1.1.188), AKR1C3 (P52897). Source: Purification and characterization of prostaglandin F synthase from bovine liver (PMID 1605628).
  H+ + Prostaglandin H2 + NADPH => Prostaglandin F2alpha + NADP+; tissue liver; rate law Michaelis-Menten; pH 6.5, 37 °C; concentration(NADPH) 0.0005 M, Vmax 5e-08 mol s^-1 g^-1, Km(Prostaglandin H2) 2.5e-05 M, concentration(Prostaglandin H2) 0 to 8e-05 M
Bos taurus: prostaglandin-F synthase (EC 1.1.1.188), AKR1C3 (P52897). Source: Enzymatic formation of prostaglandin F2 alpha from prostaglandin H2 and D2. Purification and properties of prostaglandin F synthetase from bovine lung (PMID 3858278).
  Prostaglandin H2 + NADPH => NADP+ + Prostaglandin F2alpha; tissue lung; pH 6.5, 37 °C; concentration(NADP+) 8e-05 M, concentration(Prostaglandin H2) 0 to 8e-05 M, Km(Prostaglandin H2) 1e-05 M
Bos taurus: prostaglandin-F synthase (EC 1.1.1.188), AKR1C3 (P52897). Source: cDNA cloning, expression, and mutagenesis study of liver-type Prostaglandin F Synthase (PMID 9867836).
  Prostaglandin H2 + NADPH => NADP+ + Prostaglandin F2alpha; tissue liver; recombinant; pH 6.5, 37 °C; concentration(NADPH) 0.0005 M, kcat 0.005667 s^-1, kcat/Km(Prostaglandin H2) 233.3 M^-1 s^-1, Km(Prostaglandin H2) 2.5e-05 M, specific enz. activity 1.5e-07 katal g^-1, concentration(Prostaglandin H2) 0.006 to 0.38 mg/ml
  NADPH + Prostaglandin H2 => NADP+ + Prostaglandin F2alpha; tissue liver; kcat 0.0035 s^-1, kcat/Km(Prostaglandin H2) 250 M^-1 s^-1, Km(Prostaglandin H2) 1.4e-05 M, concentration(NADPH) 0.0005 M, concentration(Prostaglandin H2) 0.006 to 0.38 mg/ml
  NADPH + Prostaglandin H2 => Prostaglandin F2alpha + NADP+; tissue liver; kcat 0.002833 s^-1, concentration(NADPH) 0.0005 M, concentration(Prostaglandin H2) 0.006 to 0.38 mg/ml, Km(Prostaglandin H2) 1e-05 M, kcat/Km(Prostaglandin H2) 283.3 M^-1 s^-1
  NADPH + Prostaglandin H2 => NADP+ + Prostaglandin F2alpha; tissue liver; concentration(Prostaglandin H2) 0.006 to 0.38 mg/ml, kcat/Km(Prostaglandin H2) 1450 M^-1 s^-1, kcat 0.004333 s^-1, Km(Prostaglandin H2) 3e-06 M, concentration(NADPH) 0.0005 M
  Prostaglandin H2 + NADPH => NADP+ + Prostaglandin F2alpha; tissue liver; Km(Prostaglandin H2) 1e-05 M, concentration(Prostaglandin H2) 0.006 to 0.38 mg/ml, kcat 0.001833 s^-1, kcat/Km(Prostaglandin H2) 183.3 M^-1 s^-1, concentration(NADPH) 0.0005 M
  NADPH + Prostaglandin H2 => Prostaglandin F2alpha + NADP+; tissue liver; kcat 0.004167 s^-1, concentration(Prostaglandin H2) 0.006 to 0.38 mg/ml, kcat/Km(Prostaglandin H2) 150 M^-1 s^-1, Km(Prostaglandin H2) 2.8e-05 M, concentration(NADPH) 0.0005 M
  NADPH + Prostaglandin H2 => NADP+ + Prostaglandin F2alpha; tissue liver; concentration(Prostaglandin H2) 0.006 to 0.38 mg/ml, concentration(NADPH) 0.0005 M, kcat 0.0035 s^-1, kcat/Km(Prostaglandin H2) 116.7 M^-1 s^-1, Km(Prostaglandin H2) 3e-05 M
  Prostaglandin H2 + NADPH => Prostaglandin F2alpha + NADP+; tissue liver; concentration(NADPH) 0.0005 M, concentration(Prostaglandin H2) 0.006 to 0.38 mg/ml, kcat/Km(Prostaglandin H2) 1217 M^-1 s^-1, Km(Prostaglandin H2) 1e-05 M, kcat 0.01217 s^-1
Homo sapiens: prostaglandin-F synthase (EC 1.1.1.188).
  Prostaglandin H2 + H+ + NADPH => Prostaglandin F2alpha + NADP+; rate law Mixed inhibition; recombinant; pH 7, 37 °C; concentration(Prostaglandin H2) 1e-05 M, Ki(Sorbinil) 2.17e-05 ± 1.4e-05 M, concentration(Sorbinil) 0 to 5e-05 M, concentration(NADPH) 0.0005 M
Homo sapiens: prostaglandin-F synthase (EC 1.1.1.188), AKR1B1 (P15121). Source: Prostaglandin F2alpha synthase activities of aldo-keto reductase 1B1, 1B3 and 1B7 (PMID 19010934).
  Prostaglandin H2 + NADPH + H+ => Prostaglandin F2alpha + NADP+; recombinant; pH 7, 37 °C; Vmax 4.333e-07 ± 1.033e-07 mol s^-1 g^-1, Km(Prostaglandin H2) 1.9e-06 ± 1.5e-06 M, concentration(NADPH) 0.0005 M, concentration(Prostaglandin H2) 1e-05 M, Km(NADPH) 5.7e-06 ± 7e-07 M
  H+ + NADPH + Prostaglandin H2 => NADP+ + Prostaglandin F2alpha; inhibited by Tolrestat; rate law Noncompetitive inhibition; recombinant; pH 7, 37 °C; concentration(NADPH) 0.0005 M, concentration(Prostaglandin H2) 1e-05 M, Ki(Tolrestat) 3.6e-06 ± 5e-07 M, concentration(Tolrestat) 0 to 5e-06 M
Homo sapiens: prostaglandin-F synthase (EC 1.1.1.188), AKR1C3 (P42330). Source: Prostaglandin F2alpha synthase activities of aldo-keto reductase 1B1, 1B3 and 1B7 (PMID 19010934).
  NADPH + Prostaglandin H2 + H+ => Prostaglandin F2alpha + NADP+; recombinant; pH 7, 37 °C; concentration(NADPH) 0.0005 M, concentration(Prostaglandin H2) 1e-05 M, Vmax 6.5e-08 ± 2.5e-08 mol s^-1 g^-1, Km(Prostaglandin H2) 1.75e-05 ± 1e-05 M
Leishmania major: With NAD(+) or NADP(+) as acceptor (EC 1.1.1), P100/11E (P22045). Source: Prostaglandin production from arachidonic acid and evidence for a 9,11-endoperoxide prostaglandin H2 reductase in Leishmania (PMID 12633659).
  NADPH + H+ + Prostaglandin H2 => Prostaglandin F2alpha + NADP+; recombinant; pH 7, 37 °C; concentration(NADPH) 0.0001 M, Km(Prostaglandin H2) 1.5e-05 M, Vmax 4.5e-06 mol s^-1 g^-1
  H+ + NADPH + Prostaglandin H2 => NADP+ + Prostaglandin F2alpha; recombinant; pH 7, 37 °C; Km(NADPH) 3e-06 M, Vmax 6.5e-06 mol s^-1 g^-1, concentration(Prostaglandin H2) 0.0005 M
Mus musculus: prostaglandin-F synthase (EC 1.1.1.188), Akr1b7 (P21300). Source: Prostaglandin F2alpha synthase activities of aldo-keto reductase 1B1, 1B3 and 1B7 (PMID 19010934).
  NADPH + Prostaglandin H2 + H+ => NADP+ + Prostaglandin F2alpha; inhibited by Sorbinil; rate law Noncompetitive inhibition; recombinant; pH 7, 37 °C; concentration(NADPH) 0.0005 M, Ki(Sorbinil) 0.018 ± 0.0028 M, concentration(Prostaglandin H2) 1e-05 M, concentration(Sorbinil) 0 to 0.0125 M
  NADPH + H+ + Prostaglandin H2 => NADP+ + Prostaglandin F2alpha; inhibited by Tolrestat; rate law Noncompetitive inhibition; recombinant; pH 7, 37 °C; concentration(NADPH) 0.0005 M, concentration(Tolrestat) 0 to 0.0125 M, concentration(Prostaglandin H2) 1e-05 M, Ki(Tolrestat) 0.0092 ± 0.0016 M
  Prostaglandin H2 + NADPH + H+ => Prostaglandin F2alpha + NADP+; recombinant; pH 7, 37 °C; concentration(Prostaglandin H2) 1e-05 M, Km(Prostaglandin H2) 3.8e-06 ± 2.9e-06 M, Km(NADPH) 9.2e-06 ± 9e-07 M, concentration(NADPH) 0.0005 M, Vmax 7.333e-07 ± 1.917e-07 mol s^-1 g^-1
Mus musculus: prostaglandin-F synthase (EC 1.1.1.188), Akr1b1 (P45376). Source: Prostaglandin F2alpha synthase activities of aldo-keto reductase 1B1, 1B3 and 1B7 (PMID 19010934).
  H+ + Prostaglandin H2 + NADPH => NADP+ + Prostaglandin F2alpha; inhibited by Sorbinil; rate law Noncompetitive inhibition; recombinant; pH 7, 37 °C; concentration(Prostaglandin H2) 1e-05 M, Ki(Sorbinil) 8.9e-07 ± 1.5e-07 M, concentration(NADPH) 0.0005 M, concentration(Sorbinil) 0 to 1e-05 M
  Prostaglandin H2 + H+ + NADPH => Prostaglandin F2alpha + NADP+; inhibited by Tolrestat; rate law Noncompetitive inhibition; recombinant; pH 7, 37 °C; Ki(Tolrestat) 2.6e-07 ± 9e-08 M, concentration(NADPH) 0.0005 M, concentration(Prostaglandin H2) 1e-05 M, concentration(Tolrestat) 0 to 2e-06 M
  H+ + Prostaglandin H2 + NADPH => NADP+ + Prostaglandin F2alpha; recombinant; pH 7, 37 °C; Km(Prostaglandin H2) 9.3e-06 ± 4.7e-06 M, Km(NADPH) 7.4e-06 ± 1.1e-06 M, Vmax 8.9e-07 ± 2e-07 mol s^-1 g^-1, concentration(NADPH) 0.0005 M, concentration(Prostaglandin H2) 1e-05 M
Trypanosoma brucei: prostaglandin-F synthase (EC 1.1.1.188).
  NADPH + H+ + Prostaglandin H2 => NADP+ + Prostaglandin F2alpha; recombinant; pH 7, 37 °C; Km(Prostaglandin H2) 1.3e-06 M, kcat 1.05 s^-1, concentration(NADPH) 0.0001 M, Vmax 3.333e-05 mol s^-1 g^-1
  H+ + NADPH + Prostaglandin H2 => NADP+ + Prostaglandin F2alpha; recombinant; pH 7, 37 °C; Km(NADPH) 5.7e-06 M, Vmax 2.5e-05 mol s^-1 g^-1